# 6-phosphofructokinase, ML3 heterotetramer
Organism: Rattus norvegicus
Complex Portal accession: CPX-2058
Also called: PFK-ML3; 6-phosphofructokinase; phosphofructokinase; phosphohexokinase; 6PF-1-K; Pfk-1; PFK
Assembly: Heterotetramer

Catalyzes the phosphorylation of fructose 6-phosphate to fructose 1,6-bisphosphate in the presence of MgATP, the first irreversible step for glycolysis. Present in the erythrocyte.

Gene Ontology: 6-phosphofructokinase activity (GO:0003872); 6-phosphofructokinase complex (GO:0005945); glycolytic process (GO:0006096)

Components:
1. Pfkl (ATP-dependent 6-phosphofructokinase, liver type, UniProt P30835), 3 copies
2. Pfkm (ATP-dependent 6-phosphofructokinase, muscle type, UniProt P47858), 1 copy

EC: 2.7.1.11
Evidence: biological system reconstruction evidence based on orthology evidence used in manual assertion (ECO:0005544)
References: PMID 11949936